Lama1: innate immunity interactions
Curated in InnateDB. Organism: Mus musculus.

- Eed physically associates with Lama1 (physical association). coimmunoprecipitation, stem cell, embryo, PMID 24457600